Staphylococcus epidermidis MB614 and Staphylococcus hominis MB621 from human milk as up regulators of TNFA induced IL-8 production by Caco-2 cell line
Staphylococcus epidermidis MB614 and Staphylococcus hominis MB621 from human milk as up regulators of TNF-α induced IL-8 production by Caco-2 cell line. Ayesha Saeed, et al. BMC Biotechnol. 2026;26(NA). PMC12772001, F1

Pathway for immune response imparted by probiotics while interacting with epithelial lining
